A KEGG ortholog group

Functional classification
KEGG Orthology (KO) > Brite Hierarchies > Protein families: genetic information processing > Mitochondrial biogenesis
KEGG Orthology (KO) > Brite Hierarchies > Protein families: signaling and cellular processes > Transporters
Mitochondrial biogenesis > Mitochondrial protein import machinery > Outer membrane > TOB/SAM complex
Transporters > Other transporters > Pores ion channels

Name of this ortholog: sorting and assembly machinery component 35
KEGG ortholog K17715
Symbol: SAM35, TOM38

Genes in model organisms
Saccharomyces cerevisiae (budding yeast): SAM35

Cross-references
TC: 1.B.33.3

References
Milenkovic D et al. Sam35 of the mitochondrial protein sorting and assembly machinery is a peripheral outer membrane protein essential for cell viability. J Biol Chem 279:22781-5 (2004) PMID:15067005
